S-adenosyl-L-methionine biosynthesis in Albidiferax ferrireducens (strain ATCC BAA-621 / DSM 15236 / T118) (Rhodoferax ferrireducens)

Class: Amino-acid biosynthesis

Sub-pathway: S-adenosyl-L-methionine from L-methionine
Step 1 of 1: S-adenosylmethionine synthase, gene metK (Rfer_3880), UniProt Q21RM4, EC 2.5.1.6
  L-methionine + ATP + H2O = S-adenosyl-L-methionine + phosphate + diphosphate [RHEA:21080]
  Cofactors: Mg(2+), K(+)
  Location: Cytoplasm
  Function: Catalyzes the formation of S-adenosylmethionine (AdoMet) from methionine and ATP. The overall synthetic reaction is composed of two sequential steps, AdoMet formation and the subsequent tripolyphosphate hydrolysis which occurs prior to release of AdoMet from the enzyme.
  Evidence for the pathway: by sequence model
